KPNB1: pathway-derived functional interactions
Reactome functional interaction network. Organism: Homo sapiens.

- KPNB1 acts on [activation] HGF, MET, NFATC1, PTPN2, SMAD3, SMAD4.
- KPNB1 is acted on by [activation, catalysis, same complex, shared input] AAAS, NDC1, NUP107, NUP133, NUP153, NUP155, NUP160, NUP188, NUP205, NUP210, NUP214, NUP35, NUP37, NUP42, NUP43, NUP50, NUP54, NUP58, NUP62, NUP85, NUP88, NUP93, NUP98, POM121, POM121C, RAE1, RANBP2, SEC13, SEH1L, TPR.
- KPNB1 is acted on by [activation, predicted] RANBP1.
- KPNB1 is acted on by [activation, same complex, shared input] RAN.
- KPNB1 is acted on by [activation] PP7052, RCC1.
- KPNB1 is acted on by [expression control] RAD21.
- KPNB1 is functionally linked, without direction, to [same complex, same reaction, shared input] KPNA2.
- KPNB1 is functionally linked, without direction, to [same complex, shared input] DFFA, DFFB, IRF9, KPNA1, LBR, NPM1, NUTF2, ORC6, SREBF1, SREBF2, STAT1, STAT2.
- KPNB1 is functionally linked, without direction, to [same complex] KPNA6, NUMA1 VARIANT PROTEIN.
- KPNB1 is functionally linked, without direction, to [same reaction] GAB1.
- KPNB1 is inhibited by (-) [inhibition] ISG15.